Differentially expressed genes in Apoptosis Pathway (rno04210) using transcriptomic data at 168 h after TMT administration
Multi-Omics Analysis of Hippocampus in Rats Administered Trimethyltin Chloride. Douaa Zakaria, et al. Neurotox Res. 2025 Mar 17;43(2). PMC11914309, F8

Differentially expressed genes in Apoptosis Pathway (rno04210) using transcriptomic data at 168 h after TMT administration. Upregulated genes (Q-value < 0.05, Log₂ fold change > 0.58) are marked with blue and an upward-pointing triangle (▲) next to the gene name, while downregulated genes (Q-value < 0.05, Log₂ fold change < −0.58) are marked with red and a downward-pointing triangle (▼) next to the gene name. Genes with no significant change are shown with an unfilled (white) box. Shading intensity represents the magnitude of log₂ fold change, with darker shading indicating larger expression changes. Apoptotic processes are critical in TMT-induced neurodegeneration, mediating programmed cell death in affected hippocampal neurons
